Relations between molecules in a Homo sapiens pathway from INOH.
These relations were computed from reaction records, so a cited paper may support only one of the underlying steps. Where INOH names a whole class, such as kinases, every member is listed, tested or not.

MAP2K1 changes the state of MAPK1 [PMID 1330321, 1381507, 3287375, 7559390, 7651428, 7898932 and 983 more]; MAPK3 [PMID 1330321, 1381507, 1835084, 3287375, 7535768, 7559390 and 1109 more].
MAP2K2 changes the state of MAPK1 [PMID 1330321, 1381507, 3287375, 7559390, 7651428, 7898932 and 154 more]; MAPK3 [PMID 1330321, 1381507, 1835084, 3287375, 7535768, 7559390 and 1099 more].
MAP2K1 controls phosphorylation of MAPK1 [PMID 1330321, 1381507, 7559390, 7651428, 7898932, 7992057 and 938 more]; MAPK3 [PMID 1330321, 1381507, 1835084, 7535768, 7559390, 7651428 and 1060 more].
MAP2K2 controls phosphorylation of MAPK1 [PMID 1330321, 1381507, 7559390, 7651428, 7898932, 7992057 and 110 more]; MAPK3 [PMID 1330321, 1381507, 1835084, 7535768, 7559390, 7651428 and 1059 more].

Genes (4): MAP2K1, MAP2K2, MAPK1, MAPK3

Pathway: ERK cascade ( GPCR GroupI metabotropic glutamate receptor signaling pathway )